Umps: innate immunity interactions
Curated in InnateDB. Organism: Mus musculus.

Eed interacts with Umps (physical association). coimmunoprecipitation, stem cell, embryo, PMID 24457600; affinity chromatography technology, PMID 24457600